Reaction: (E)-(indol-3-yl)acetaldehyde oxime + CO2 + H2O = H(+) + N,N-dihydroxy-L-tryptophan
Mass and charge balanced.
Compounds:
- (E)-(indol-3-yl)acetaldehyde oxime (MNXM1364301; chebi:17545), C10H10N2O, charge 0, SMILES O/N=C/CC1=CNC2=C1C=CC=C2
- CO2 (MNXM13; chebi:16526), CO2, charge 0, SMILES O=C=O
- H2O (WATER; mnx:WATER), H2O, charge 0, SMILES [H]O[H]
- H(+) (MNXM1; mnx:PROTON), H, charge 1, SMILES [H+]
- N,N-dihydroxy-L-tryptophan (MNXM2696; chebi:58729), C11H11N2O4, charge -1, SMILES O=C([O-])[C@H](CC1=CNC2=C1C=CC=C2)N(O)O

The same reaction in each source database:
- KEGG: N,N-Dihydroxy-L-tryptophan <=> Indole-3-acetaldehyde oxime + CO2 + H2O
- MetaCyc: H+ + N2,N2-dihydroxy-L-tryptophan => (E)-(indol-3-yl)acetaldehyde oxime + CO2 + H2O
- Rhea: N,N-dihydroxy-L-tryptophan + H(+) = (E)-(indol-3-yl)acetaldehyde oxime + CO2 + H2O
- ModelSEED: H+ + N,N-Dihydroxy-L-tryptophan = H2O + CO2 + 3-Indoleacetaldoxime

Names: N,N-dihydroxy-L-tryptophan carboxy-lyase; L-tryptophan,NADPH:oxygen oxidoreductase (N-hydroxylating); R09585; RXN-12063.d; tryptophan N-monooxygenase
EC numbers: 1.14.13.125 (Transferred entry: 1.14.14.156); 1.14.14.156 (tryptophan N-monooxygenase)
Source identifiers: KEGG R09585, MetaCyc RXN-12063, Rhea 25013, ModelSEED rxn16428, ModelSEED rxn22369
MetaNetX MNXR113001
